MNXR147873: pseudotropine:NADP+ 3-oxidoreductase

Reaction: tropinone (MNXM1595) + H(+) (MNXM1) + NADPH (MNXM738702) = NADP(+) (MNXM5) + pseudotropine (MNXM733337)
Mass and charge balanced.
Compounds:
- tropinone (MNXM1595; chebi:57851), C8H14NO, charge 1, SMILES C[NH+]1[C@@H]2CC[C@H]1CC(=O)C2
- H(+) (MNXM1; mnx:PROTON), H, charge 1, SMILES [H+]
- NADPH (MNXM738702; chebi:57783), C21H26N7O17P3, charge -4, SMILES NC(=O)C1=CN([C@@H]2O[C@H](COP(=O)([O-])OP(=O)([O-])OC[C@H]3O[C@@H](N4C=NC5=C4N=CN=C5N)[C@H](OP(=O)([O-])[O-])[C@@H]3O)[C@@H](O)[C@H]2O)C=CC1
- NADP(+) (MNXM5; chebi:58349), C21H25N7O17P3, charge -3, SMILES NC(=O)C1=CC=C[N+]([C@@H]2O[C@H](COP(=O)([O-])OP(=O)([O-])OC[C@H]3O[C@@H](N4C=NC5=C4N=CN=C5N)[C@H](OP(=O)([O-])[O-])[C@@H]3O)[C@@H](O)[C@H]2O)=C1
- pseudotropine (MNXM733337; chebi:57493), C8H16NO, charge 1, SMILES C[NH+]1[C@@H]2CC[C@H]1C[C@H](O)C2
EC numbers: 1.1.1.236 (tropinone reductase II)

The same reaction in each source database:
- MetaCyc TROPINONE-REDUCTASE-RXN: NADP+ + pseudotropine <= H+ + NADPH + tropinone
- Rhea 24244: pseudotropine + NADP(+) = tropinone + NADPH + H(+)
- SABIO-RK 2773: NADP+ + Pseudotropine = H+ + NADPH + Tropinone
- ModelSEED rxn04565 (pseudotropine:NADP+ 3-oxidoreductase; R06734; TR-II; pseudotropine forming tropinone reductase; tropinone (psi-tropine-forming) reductase; tropinone reductase (ambiguous); tropinone reductase II): NADPH + H+ + Tropinone = NADP + Pseudotropine
